Pgm2l1: innate immunity interactions
Curated in InnateDB. Organism: Mus musculus.

Irf8 interacts with Pgm2l1 (physical association; Pgm2l1 dna). chromatin immunoprecipitation array, macrophage, ascites, PMID 21731497